Pathway: ethanolamine degradation
Organism: Escherichia coli (strain 55989 / EAEC)

Class: Amine and polyamine degradation

Member: Ethanolamine ammonia-lyase small subunit, gene eutC (EC55989_2729), UniProt B7LCI4, EC 4.3.1.7
  ethanolamine = acetaldehyde + NH4(+) [RHEA:15313]
  Cofactors: adenosylcob(III)alamin
  Location: Bacterial microcompartment
  Function: Catalyzes the deamination of various vicinal amino-alcohols to oxo compounds. Allows this organism to utilize ethanolamine as the sole source of nitrogen and carbon in the presence of external vitamin B12.
  Evidence for the pathway: by sequence model
